Class: G protein-coupled receptor

Ligands:
- Endogenous: PGE2 (agonist, full agonist; pKi 5.3; human; PMID 12466225)
- Endogenous: PGE2 (agonist, full agonist; pKi 5.5; mouse; PMID 12721327)
- Endogenous: PGD2 (agonist, full agonist; pKi 7.6-8.6; human; PMID 12466225, 16256979)
- Endogenous: PGD2 (agonist, full agonist; pKi 7.4-7.5; mouse; PMID 12721327, 16030019)
- Endogenous: PGD2 (agonist, full agonist; pIC50 8.2; rat; PMID 12975488)
- Endogenous: PGD3 (agonist, full agonist; pKi 7.4; mouse; PMID 12721327)
- Endogenous: PGF2α (agonist, full agonist; pKi 6.4; human; PMID 12466225)
- Endogenous: PGF2α (agonist, full agonist; pKi 6.2; mouse; PMID 12721327)
- Endogenous: PGJ2 (agonist, full agonist; pKi 7.3; mouse; PMID 12721327)
- Endogenous: PGJ2 (agonist, full agonist; pKi 8.2; human; PMID 12466225)
- Approved drug: indomethacin (agonist, full agonist; pKi 6.1-7.7; human; PMID 12466225, 16256979)
- Approved drug: indomethacin (agonist, full agonist; pKi 5.7-6.0; mouse; PMID 12721327, 16030019)
- Δ12-PGJ2 (agonist, full agonist; pKi 8.2; human; PMID 12466225)
- Δ12-PGJ2 (agonist, full agonist; pKi 6.4; mouse; PMID 12721327)
- 13,14-dihydro-15-keto-PGD2 (agonist, full agonist; pKi 7.4-8.5; human; PMID 12721327, 12466225, 16256979)
- 13,14-dihydro-15-keto-PGD2 (agonist, full agonist; pKi 7.5-7.7; mouse; PMID 12721327, 16030019)
- 13,14-dihydro-15-keto-PGF2α (agonist, full agonist; pKi 6.3; human; PMID 12466225)
- 15(R)-15-methyl-PGD2 (agonist, full agonist, selective; pKi 8.9; human; PMID 12721327, 12490611, 16256979)
- 15(S)-15-methyl-PGD2 (agonist, full agonist; pKi 7.5; human; PMID 12466225)
- 15-deoxy-Δ12,14-PGD2 (agonist, full agonist; pKi 7.3; mouse; PMID 12721327)
- 15-deoxy-Δ12,14-PGJ2 (agonist, full agonist; pKi 8.5; human; PMID 12466225)
- 15-deoxy-Δ12,14-PGJ2 (agonist, full agonist; pKi 7.6; mouse; PMID 12721327)
- L-888,291 (agonist, full agonist; pKi 7.3; human; PMID 15755909)
- L-888,607 (agonist, full agonist; pKi 9.1; human; PMID 15755909)
- U46619 (agonist, full agonist; pKi 5.5; human; PMID 12466225)
- [3H]PGD2 (agonist, full agonist; pKd 8.0; rat; PMID 12975488)
- [3H]PGD2 (agonist, full agonist; pKd 7.8-8.2; human; PMID 12975488, 16418339)
- AM-461 (antagonist; pIC50 8.0; mouse)
- AM-461 (antagonist; pIC50 8.1; rat)
- AM-461 (antagonist; pIC50 8.3; human)
- ARRY-502 (antagonist; pEC50 7.6; human)
- AZD1981 (antagonist; pIC50 8.4; human; PMID 21944852)
- QAV680 (antagonist, selective; pKd 7.8; human)
- TM30089 (antagonist, selective; pIC50 8.9; human; pKi 9.2; PMID 15715457, 17714552, 37895951)
- [18F]TM30089 (antagonist; human; PMID 37895951)
- [3H]ramatroban (antagonist; pKd 8.1; human; PMID 16256979)
- compound 51 [Crosignani et al., 2011] (antagonist; pKi 8.2; human; PMID 24900284)
- fevipiprant (antagonist; pKd 9.0; human; pKi 9; PMID 26916831)
- ramatroban (antagonist; pKi 7.3; mouse; PMID 16030019)
- ramatroban (antagonist; pIC50 7.3; rat; PMID 12975488)
- ramatroban (antagonist; pKi 7.4; human; PMID 16256979)
- setipiprant (antagonist; pIC50 8.2; human; PMID 23721423)
- timapiprant (antagonist, selective; pKi 7.9; human; PMID 22106101)
- timapiprant (antagonist; pKi 8.5; rat; PMID 22106101)
- vidupiprant (antagonist; pIC50 8.5; human; PMID 24900313)

Rank order of potency: PGD2 >> PGF2α, PGE2 > PGI2, thromboxane A2 (Human)
Rank order of potency: PGD2 >> PGF2α, PGE2 > PGI2, thromboxane A2 (Mouse)
Rank order of potency: PGD2 >> PGF2α, PGE2 > PGI2, thromboxane A2 (None)
Rank order of potency: PGD2 >> PGF2α, PGE2 > PGI2, thromboxane A2 (Rat)

Target: DP2 receptor
Family: Prostanoid receptors
Genes: human PTGDR2; mouse Ptgdr2; rat Ptgdr2